Relations between molecules in a Homo sapiens pathway from Biofactoid.
Pathway Commons derived these pairs by rule from the database's reactions. Any PMIDs belong to those reactions, and may not test the pair.

- CDK8 controls phosphorylation of STAT3 [PMID 9153303].

Genes (2): CDK8, STAT3

Pathway: CDK8 Fine-Tunes IL-6 Transcriptional Activities by Limiting STAT3 Resident Time at the Gene Loci.